Relations of Homo sapiens GCLM in Recon X, through Pathway Commons
Pathway Commons derived these pairs by rule from the database's reactions. Any PMIDs belong to those reactions, and may not test the pair.

GCLM catalyses a step that follows the step catalysed by ABCA1 [PMID 14770309, 14770310]; ANPEP [PMID 12675513]; ASNS [PMID 2564390, 2886907, 7826375, 9675072, 10515893, 10733484 and 2 more]; ATG9B [PMID 18042542]; BCAT1 [PMID 6933702, 7826375, 9165094, 9675072, 10515893, 10733484 and 3 more]; CAD [PMID 19472, 4684686, 7826375, 8619816, 9675072, 10515893 and 3 more]; CTH [PMID 7826375, 9675072, 10212249, 10515893, 10727430, 10733484 and 3 more]; CTPS2 [PMID 7826375, 9675072, 10515893, 10733484, 10899599, 12663448 and 3 more]; FTCD [PMID 7826375, 7901203, 9675072, 10515893, 10733484, 10773664 and 3 more]; GFPT1 [PMID 1460020, 7826375, 9675072, 10198162, 10515893, 10733484 and 4 more]; GFPT2 [PMID 1460020, 7826375, 9675072, 10198162, 10515893, 10733484 and 4 more]; GMPS [PMID 7706277, 7826375, 8089153, 9675072, 10515893, 10733484 and 3 more]; GOT1 [PMID 2225456, 2241899, 3346220, 6930651, 7113743, 7460273 and 10 more]; GPT [PMID 1931970, 9675072, 11863375, 16608839]; GPT2 [PMID 9675072, 11863375, 16608839]; HACD1 [PMID 8602861, 8661012, 10395894, 10721716, 15489334]; HACD2 [PMID 8602861, 8661012, 10395894, 10721716, 15489334]; HIBCH [PMID 1968061]; KYAT1 [PMID 8908429, 9675072, 10559215, 10756023, 13357462, 15016471 and 2 more]; LAP3 [PMID 12675513]; NADSYN1 [PMID 7826375, 9675072, 10515893, 10733484, 12547821, 12663448 and 1 more]; NME1 [PMID 1968061, 3511062]; NME1-NME2 [PMID 1968061, 3511062]; NME2 [PMID 1968061, 3511062]; NME3 [PMID 1968061, 3511062].
GCLM catalyses a step that follows the step catalysed by NME4 [PMID 1968061, 3511062]; NME5 [PMID 1968061, 3511062]; NME6 [PMID 1968061, 3511062]; NME7 [PMID 1968061, 3511062]; NOS3 [PMID 18042542]; OPLAH [PMID 7826375, 9516961, 9675072, 9751079, 10515893, 10733484 and 3 more]; PKLR [PMID 1968061, 3511062]; PKM [PMID 1968061, 3511062]; PPAT [PMID 762062, 4348202, 4726295, 7826375, 8106516, 8380692 and 7 more]; SLC1A1 [PMID 7826375, 7914198, 9675072, 10515893, 10733484, 11242046 and 5 more]; SLC1A2 [PMID 7521911, 7826375, 9675072, 10515893, 10733484, 11242046 and 6 more]; SLC1A4 [PMID 9675072, 11824937, 14502423, 14530974]; SLC1A5 [PMID 14530974]; SLC1A6 [PMID 7826375, 9675072, 10515893, 10733484, 11242046, 12663448 and 4 more]; SLC1A7 [PMID 7826375, 9675072, 10515893, 10733484, 11242046, 12663448 and 3 more]; SLC25A12 [PMID 14598172]; SLC25A13 [PMID 14598172]; SLC25A18 [PMID 14598172]; SLC25A20 [PMID 10823827]; SLC25A22 [PMID 14598172]; SLC38A5 [PMID 12845534, 18195088]; SLC3A2 [PMID 200, 7826375, 9675072, 10515893, 10574970, 10733484 and 9 more]; SLC43A2 [PMID 14624363, 15659399]; SLC6A14 [PMID 11133652, 12719981, 18195088]; SLC7A10 [PMID 10734121, 10863037, 14770310].
GCLM catalyses a step that follows the step catalysed by SLC7A5 [PMID 14770309, 14770310]; SLC7A6 [PMID 14770309, 14770310]; SLC7A8 [PMID 200, 10574970, 10734121, 10863037, 14770310, 18195088].
GCLM catalyses a step that precedes the step catalysed by AMT [PMID 6137189]; GSS [PMID 447639, 7646467, 7826375, 8896573, 9675072, 10369661 and 1 more].
GCLM controls consumption of L-cysteine; L-glutamate(1-) [PMID 7826375, 9675072, 10515893, 10733484, 12663448, 16608839].
GCLM controls production of L-gamma-glutamyl-L-cysteinate(1-) [PMID 7826375, 9675072].
GCLM is in a complex with GCLC [PMID 9675072, 9841880, 14681455, 21657237].